# cell division protein A
KEGG ortholog K28349
Symbol: cdpA

Functional classification
- KEGG Orthology (KO) > Not Included in Pathway or Brite > Unclassified: signaling and cellular processes > Cell growth

Cross-references
- COG: COG1295

References
- Liao Y et al. Cell division protein CdpA organises and anchors the midcell ring in haloarchaea. Nat Commun 16:5076 (2025) PMID:40450033
